MDV1 (SGD:S000003648)
GO-CAM causal activity model. Organism: Saccharomyces cerevisiae S288C.

Annotated activities:
- MDV1 acts in peroxisome fission [genetic interaction: PMID 18445678]
- MDV1 acts in mitochondrial fission [mutant phenotype: PMID 11038182]
- MDV1 has ubiquitin binding [direct assay: PMID 21070969]
Other statements:
- MDV1 (located in mitochondrial outer membrane) [high throughput direct assay: PMID 16407407]
- MDV1 (located in mitochondrion) [high throughput direct assay: PMID 24769239]